Organism: Buchnera aphidicola subsp. Acyrthosiphon pisum (strain APS) (Acyrthosiphon pisum symbiotic bacterium)

Sub-pathway: dUMP from dCTP (dUTP route)
Step 1 of 2: dCTP deaminase, gene dcd (BU108), UniProt P57209, EC 3.5.4.13
  dCTP + H2O + H(+) = dUTP + NH4(+) [RHEA:22680]
  Evidence for the pathway: by sequence model
Step 2 of 2: Deoxyuridine 5'-triphosphate nucleotidohydrolase, gene dut (BU560), UniProt P57623, EC 3.6.1.23
  dUTP + H2O = dUMP + diphosphate + H(+) [RHEA:10248]
  Cofactors: Mg(2+)
  Function: This enzyme is involved in nucleotide metabolism: it produces dUMP, the immediate precursor of thymidine nucleotides and it decreases the intracellular concentration of dUTP so that uracil cannot be incorporated into DNA.
  Evidence for the pathway: by sequence model

Pathway: dUMP biosynthesis (pyrimidine metabolism) in Buchnera aphidicola subsp. Acyrthosiphon pisum (strain APS) (Acyrthosiphon pisum symbiotic bacterium).
